# TGFβ3
Type: peptide

Targets:
1. Transforming growth factor β receptor [TGFBR1|TGFBR2|TGFBR3] (agonist; human)
2. transforming growth factor beta receptor 2 [TGFBR2] (agonist; pKd 6.5; human; PMID 29170498)